DHRS9, dehydrogenase/reductase (SDR family) member 9 (Macaca mulatta)

Lipid-related gene in the LIPID MAPS Proteome Database (LMP014019). Gene ID 705554. UniProt F6SYU6.

Map Location: chromosome:12
Similarity: Belongs to the short-chain dehydrogenases/reductases (SDR) family.
KEGG pathways: Metabolic pathways; Retinol metabolism
GO function: alcohol dehydrogenase (NAD) activity (IEA); retinol dehydrogenase activity (IEA); testosterone dehydrogenase (NAD+) activity (IEA)
GO process: 9-cis-retinoic acid biosynthetic process (IEA); androgen metabolic process (IEA); progesterone metabolic process (IEA)
GO component: integral component of endoplasmic reticulum membrane (IEA)
Domains: Glucose/ribitol dehydrogenase; NAD(P)-binding domain; Short-chain dehydrogenase/reductase SDR